Organism: Homo sapiens
Source: CORUM
Purification: coimmunoprecipitation
Reference: PMID 12234937

Subunits (8):
- SF3B4 (splicing factor 3b subunit 4): Splicing factor 3B subunit 4
- PHF5A (PHD finger protein 5A): PHD finger-like domain-containing protein 5A
- SF3B2 (splicing factor 3b subunit 2): Splicing factor 3B subunit 2
- SF3B3 (splicing factor 3b subunit 3): Splicing factor 3B subunit 3
- SF3B1 (splicing factor 3b subunit 1): Splicing factor 3B subunit 1
- SF3B6 (splicing factor 3b subunit 6): Splicing factor 3B subunit 6
- SF3B5 (splicing factor 3b subunit 5): Splicing factor 3B subunit 5
- DDX42 (DEAD-box helicase 42): ATP-dependent RNA helicase DDX42

Complex: SF3b complex
The splicing factor SF3b is a multiprotein complex essential for the accurate excision of introns from pre-messenger RNA (PMID:12738865).
Functions: nucleus; RNA splicing
